Possible Homo sapiens genes, matched automatically to the figure's text: IGF1, SIRT1, PDK1

Caption: The mechanism graph of the regulatory network and function of SIRT1 in aging of HEMECsSIRT1 restrains cell aging through GIRDIN phosphorylation via Akt signaling pathway.
Paper: SIRT1-induced deacetylation of Akt expedites platelet phagocytosis and delays HEMEC aging. Yong Lan, et al. Mol Ther Nucleic Acids. 2021 Mar 5;23:1323-1333. PMC7920857, F8
Pathway figure: Mechanism graph of the regulatory network and function of SIRT1 in aging of HEMECsSIRT1 restrains cell aging through GIRDIN phosphorylation via Akt signaling pathway
